Pathway figure: Metabolite alterations upon succinate stimulation
Paper: Succinate Anaplerosis Has an Onco-Driving Potential in Prostate Cancer Cells. Ana Carolina B. Sant’Anna-Silva, et al. Cancers (Basel). 2021 Apr;13(7):1727. PMC8038717, F2
Text mining of the figure suggests these Homo sapiens genes: RPL22, SNRPB, RPL36

Caption: Metabolite alterations upon succinate stimulation. Metabolomics pathway network map of main pathways affected by succinate, TCA cycle (green arrows), glycolysis (pink arrows), amino acids metabolism (yellow arrows) and antioxidant metabolism (purple arrows) pathways are shown. Significantly increased metabolites are in red scale and significantly decreased are in blue scale. The darker the color, the higher the statistical significance, white squares represent no statistical difference to control. (N ≥ 4).
